EC 2.5.1.53: uracilylalanine synthase

Other names: isowillardiine synthase; O(3)-acetyl-L-serine acetate-lyase (adding uracil); willardiine synthase
Class: Transferases (EC 2.-.-.-) > Transferring alkyl or aryl groups, other than methyl groups (EC 2.5.-.-) > Transferring alkyl or aryl groups, other than methyl groups (EC 2.5.1.-)
Reaction catalysed:
- O-acetyl-L-serine + uracil = 3-(uracil-1-yl)-L-alanine + acetate + H(+)
Rhea reactions: O-acetyl-L-serine + uracil = 3-(uracil-1-yl)-L-alanine + acetate + H(+) (RHEA:11496)
Comments:
- Both L-willardiine and L-isowillardiine are produced in the reaction.
- Not identical with EC 2.5.1.47.
- Formerly EC 4.2.99.16.
